# NmlR regulon

Organism: Shewanella frigidimarina NCIMB 400
Source: RegPrecise 3
Regulator type: Transcription factor
Regulation mode: activator
Size: 1 genes in 1 operons
Method: comparative genomics reconstruction; positions are relative to the first gene's start codon

Regulated operons:
Operon pcaC
  Site: CTTAGAGTTAACTCTAAC at -58 (score 6.8)
  pcaC (Sfri_3873): 4-carboxymuconolactone decarboxylase (EC 4.1.1.44)

Biological process: Carbonyl stress response
Effector: Diamide
Regulator family: MerR
Regulator locus tag: Sfri_3872
Regulog: NmlR - Shewanellaceae
